A mathematical model

212. e104: C5b9_8 host => Surface host
   rate = mw86af4095_7999_4673_a734_e1b13d33fbea * (mw87d53253_ca76_41dc_9b18_e22d40142b57 + mw4ca3f17c_ff33_438f_857f_fff5b7fbd95e) * mwef98751d_9cf8_4ecb_b595_071c7e716acf
213. e105: C5b9_9 host => Surface host
   rate = mwea42803e_8cad_47dd_93e8_f21d75bb0907 * (mw87d53253_ca76_41dc_9b18_e22d40142b57 + mw4ca3f17c_ff33_438f_857f_fff5b7fbd95e) * mwef98751d_9cf8_4ecb_b595_071c7e716acf
214. e106: C5b9_10 host => Surface host
   rate = mw74998558_8714_4f1d_81ad_9c59ff1fa095 * (mw87d53253_ca76_41dc_9b18_e22d40142b57 + mw4ca3f17c_ff33_438f_857f_fff5b7fbd95e) * mwef98751d_9cf8_4ecb_b595_071c7e716acf
215. e107: C5b9_11 host => Surface host
   rate = mw9e771669_4aec_47f9_ab6e_febad25ff1bb * (mw87d53253_ca76_41dc_9b18_e22d40142b57 + mw4ca3f17c_ff33_438f_857f_fff5b7fbd95e) * mwef98751d_9cf8_4ecb_b595_071c7e716acf
216. e108: C5b9_12 host => Surface host
   rate = mwada3f452_02a7_4e75_b4d1_35f9149aa91c * (mw87d53253_ca76_41dc_9b18_e22d40142b57 + mw4ca3f17c_ff33_438f_857f_fff5b7fbd95e) * mwef98751d_9cf8_4ecb_b595_071c7e716acf
217. e109: C5b9_13 host => Surface host
   rate = mwa2f44ef5_5c8f_48c8_b3ad_a1669c4d30fe * (mw87d53253_ca76_41dc_9b18_e22d40142b57 + mw4ca3f17c_ff33_438f_857f_fff5b7fbd95e) * mwef98751d_9cf8_4ecb_b595_071c7e716acf
218. e110: C5b9_14 host => Surface host
   rate = mwa833298c_146a_4a3d_8359_d1673ac3bb3b * (mw87d53253_ca76_41dc_9b18_e22d40142b57 + mw4ca3f17c_ff33_438f_857f_fff5b7fbd95e) * mwef98751d_9cf8_4ecb_b595_071c7e716acf
219. e111: C5b9_15 host => Surface host
   rate = mwb0ac3a1e_9abb_435f_b666_995e4c145eb2 * (mw87d53253_ca76_41dc_9b18_e22d40142b57 + mw4ca3f17c_ff33_438f_857f_fff5b7fbd95e) * mwef98751d_9cf8_4ecb_b595_071c7e716acf
220. e112: C5b9_16 host => Surface host
   rate = mwbb543fdf_7320_4956_bd1a_e0e4c44a99e6 * (mw87d53253_ca76_41dc_9b18_e22d40142b57 + mw4ca3f17c_ff33_438f_857f_fff5b7fbd95e) * mwef98751d_9cf8_4ecb_b595_071c7e716acf
221. e113: C5b9_17 host => Surface host
   rate = mwca314b47_f803_4e4b_a9cf_ce8884cec414 * (mw87d53253_ca76_41dc_9b18_e22d40142b57 + mw4ca3f17c_ff33_438f_857f_fff5b7fbd95e) * mwef98751d_9cf8_4ecb_b595_071c7e716acf
222. e114: MAC host => Surface host
   rate = mwe498a987_9c23_4e23_bbe8_71197c0dcb69 * (mw87d53253_ca76_41dc_9b18_e22d40142b57 + mw4ca3f17c_ff33_438f_857f_fff5b7fbd95e) * mwef98751d_9cf8_4ecb_b595_071c7e716acf
223. e115: CD59C5b9_1 host => Surface host
   rate = mwceea3ff1_7db6_415b_9b1c_4ed21429c9be * (mw87d53253_ca76_41dc_9b18_e22d40142b57 + mw4ca3f17c_ff33_438f_857f_fff5b7fbd95e) * mwef98751d_9cf8_4ecb_b595_071c7e716acf
224. e132: C5drug => (nothing)
   rate = mw9b58d5da_2cdc_4ec1_a64e_10cdd52022ca * mw2904b9f4_09fe_48f9_a742_05908528bc90 * mwef98751d_9cf8_4ecb_b595_071c7e716acf
225. e133: C5drug C5 => (nothing)
   rate = mw164f6306_0eea_470b_829c_32f248afd135 * mw2904b9f4_09fe_48f9_a742_05908528bc90 * mwef98751d_9cf8_4ecb_b595_071c7e716acf
226. iC5: C5 + C5drug <=> C5drug C5
   rate = (mw5210442a_881c_4fda_870b_2601c91b5614 * mw9b58d5da_2cdc_4ec1_a64e_10cdd52022ca * mwaa9c1e21_7594_4a5d_a48e_cd94d464003e - mw164f6306_0eea_470b_829c_32f248afd135 * mwe5ebc686_865a_48f4_a9b1_1a14aa329508) * mwef98751d_9cf8_4ecb_b595_071c7e716acf
227. iEcu1: C5 + Ecu <=> Ecu C5
   rate = (mw5210442a_881c_4fda_870b_2601c91b5614 * mw82343bc8_0828_4baa_a116_4579650173e3 * mw6266780f_c91b_4627_bbfe_1e854ff7a8c1 - mwe2693657_97ed_473b_8a1b_741405f53884 * mwa5e77f8a_44c7_4817_b6de_da1df48f126c) * mwef98751d_9cf8_4ecb_b595_071c7e716acf

Rules and equations
- mwcb966bad_3c41_4149_8896_1eab7733fd37 = mw9f3aced5_9cd0_4029_9449_510042f076d4 + mw92a89156_800b_4a8d_8fba_8519690e2dc3 + mw7a422ae4_a532_4deb_a9a5_6b67f23c2a50 + mw55d4ced8_ad29_4ed6_a276_20a3c32a3150 + mwfe814875_6751_40c8_af2b_d6769d831dfc + mwe498a987_9c23_4e23_bbe8_71197c0dcb69 + mwdb41822f_a238_4ba7_8b79_a9bf41b521ec + mw571b845b_bd5c_4c9a_8570_0bb6c7eeb649 + mw5cad73b3_3cee_4c20_90df_648c11966703 + mw504d23f0_0d5d_43e1_9d05_1898ae6b302a + mw2e6d2a87_5c55_4781_8fdb_5b7492da4c35 + mw0d40ead7_7809_45b0_a89a_5de4a6d1e08b + mwbb4f57b2_2613_4ecd_a5ee_902a7fd5a1d5 + mw457c13a0_37c5_4c23_bf1e_164cb8366d04 + mw75cd79c3_a5d3_408e_86f5_c5c6b55d2511 + mw3e23e5b3_15bb_4865_94b9_299046c51a65 + mw3bb023e0_fb8b_457d_b368_01639e345c6c + mw86af4095_7999_4673_a734_e1b13d33fbea + mwea42803e_8cad_47dd_93e8_f21d75bb0907 + mw74998558_8714_4f1d_81ad_9c59ff1fa095
- mwc607614a_b0ab_4b15_9134_65e5e414d127 = mw79b1ce63_51ab_4c88_a460_e12be49c5a19 + mwd29c8155_ac60_4f39_8c55_440d0e111284 + mw3f4f4c70_8e9e_4aaa_9a41_603985215f90 + mw6e1eebae_29d8_403d_bb6f_5531a1320ed2 + mw2321a44e_49ca_4db9_9099_233db363af8d + mw70dc8038_ce97_4f14_9458_f49661dcd6e4 + mw23913c08_8d46_4419_b293_23428518c2b1 + mwa81c95a2_71de_49ae_89f2_b85176d03d5f + mw67bd76c0_52c2_48ce_aeef_63210b2f2f60 + mwf78c6bc9_e590_44fb_b184_93a21c9a7eb1
- mw4a090dff_6bf9_4116_8ed5_872168c392c7 = mw70dc8038_ce97_4f14_9458_f49661dcd6e4 + mw67bd76c0_52c2_48ce_aeef_63210b2f2f60 + mwf78c6bc9_e590_44fb_b184_93a21c9a7eb1
- mw11b8d967_4ed1_4c89_9d5c_778b7e2563c4 = mw9f3aced5_9cd0_4029_9449_510042f076d4 + mw92a89156_800b_4a8d_8fba_8519690e2dc3 + mw4a6cdb0c_c76f_4a91_9684_baaf4026bd39 + mw55d4ced8_ad29_4ed6_a276_20a3c32a3150 + mwfe814875_6751_40c8_af2b_d6769d831dfc + mwab053a3e_49bd_4f45_977f_db227fbdb4be + mw0e1fadb2_05f4_4dba_8012_ae1075854417 + mwb776c6b5_d6ae_4614_a249_c952eb798cdf + mw18fb4557_34fe_4ff0_b4e8_2c56baca7316 + mwcd84bc51_91c1_45ae_a937_d0621076ff55 + mw7b28ddf2_0a41_4bd7_8cd6_0c4e34b0025e + mwe610fac2_4ee6_40a4_b4fd_3c0ae93272d8 + mw4573f310_42e5_47cb_a1c4_03c62984bbbb + mwbdadcfbc_37dd_4df8_9add_c49c25d1af96 + mw0890ae34_4b8a_4144_bbd1_a7241ff428f3 + mw0e7b3638_eb24_4015_9297_e099c3dea2a9 + mw571b845b_bd5c_4c9a_8570_0bb6c7eeb649 + mw3c8192b3_56e0_4c6a_a3e6_df732374c78e + mw1d4b2b2e_4042_47f8_a4bb_3299721f2230 + mwdb41822f_a238_4ba7_8b79_a9bf41b521ec + mwe3ea3c89_328c_4b6e_b7a1_0bddff9ce9f2 + mw8da08d36_4420_4d64_b336_a6916df622e0 + mw68bf421c_bea5_474b_adcc_60a9a55e1a98 + mw8bcd4844_12f2_44f8_8081_2eff62522a77 + mw7a422ae4_a532_4deb_a9a5_6b67f23c2a50
- mw6349bf9f_5e85_42df_b956_90fd462bf2b1 = mw9f5c6ed3_12af_4a59_bd44_23c513388c89 + mwabdc7812_3e0b_41dc_b40e_6d109eae274d + mw6a9728a9_efc8_4fa7_a05a_42207d052670 + mw608ef759_ad7a_46cf_8c1c_a4575ef46c52 + mwb8ede798_5b8e_46c7_afa2_bb5006e8c6fd + mwa321bab6_a2e9_45ab_a8e7_87c3ab55cf9c + mw77e9bade_dc51_45f6_ac6a_f3961cb47231 + mwe08aaf96_05e2_4a8c_bab4_1d11a6d27916 + mwab6f4117_64b9_4a3f_9fe5_046dd7dcc4be + mw6d8266d0_a349_4673_8370_ebd8f60e57ee + mwdd00f51a_74b1_4a86_be39_530eff22d37e + mw48662dbf_b251_423d_a177_6e4be8bd55b7
- mwd8e4f852_0fd1_4640_b1b8_079c2ff4bbad = mw9f3aced5_9cd0_4029_9449_510042f076d4 + mw92a89156_800b_4a8d_8fba_8519690e2dc3 + mw4a6cdb0c_c76f_4a91_9684_baaf4026bd39 + mw55d4ced8_ad29_4ed6_a276_20a3c32a3150 + mwfe814875_6751_40c8_af2b_d6769d831dfc + mwab053a3e_49bd_4f45_977f_db227fbdb4be + mw0e1fadb2_05f4_4dba_8012_ae1075854417 + mwb776c6b5_d6ae_4614_a249_c952eb798cdf + mw18fb4557_34fe_4ff0_b4e8_2c56baca7316 + mwcd84bc51_91c1_45ae_a937_d0621076ff55 + mw7b28ddf2_0a41_4bd7_8cd6_0c4e34b0025e + mwe610fac2_4ee6_40a4_b4fd_3c0ae93272d8 + mw4573f310_42e5_47cb_a1c4_03c62984bbbb + mwbdadcfbc_37dd_4df8_9add_c49c25d1af96 + mw0890ae34_4b8a_4144_bbd1_a7241ff428f3 + mw0e7b3638_eb24_4015_9297_e099c3dea2a9 + mw571b845b_bd5c_4c9a_8570_0bb6c7eeb649 + mw3c8192b3_56e0_4c6a_a3e6_df732374c78e + mw1d4b2b2e_4042_47f8_a4bb_3299721f2230 + mwdb41822f_a238_4ba7_8b79_a9bf41b521ec + mwe3ea3c89_328c_4b6e_b7a1_0bddff9ce9f2 + mw8da08d36_4420_4d64_b336_a6916df622e0 + mw68bf421c_bea5_474b_adcc_60a9a55e1a98 + mw8bcd4844_12f2_44f8_8081_2eff62522a77
- mw61febde2_4836_4115_93a4_60744307fd49 = mw2c24dcd1_8d05_4ff8_a502_0492c1b800b9 + mw55d4ced8_ad29_4ed6_a276_20a3c32a3150 + mwfe814875_6751_40c8_af2b_d6769d831dfc + mwab053a3e_49bd_4f45_977f_db227fbdb4be + mw9f3aced5_9cd0_4029_9449_510042f076d4 + mw0e1fadb2_05f4_4dba_8012_ae1075854417 + mwb776c6b5_d6ae_4614_a249_c952eb798cdf + mw18fb4557_34fe_4ff0_b4e8_2c56baca7316 + mwcd84bc51_91c1_45ae_a937_d0621076ff55 + mw7b28ddf2_0a41_4bd7_8cd6_0c4e34b0025e + mw92a89156_800b_4a8d_8fba_8519690e2dc3 + mw4a6cdb0c_c76f_4a91_9684_baaf4026bd39 + mwe610fac2_4ee6_40a4_b4fd_3c0ae93272d8 + mw4573f310_42e5_47cb_a1c4_03c62984bbbb + mwbdadcfbc_37dd_4df8_9add_c49c25d1af96 + mw0890ae34_4b8a_4144_bbd1_a7241ff428f3 + mw0e7b3638_eb24_4015_9297_e099c3dea2a9 + mw571b845b_bd5c_4c9a_8570_0bb6c7eeb649 + 4 * mw5cad73b3_3cee_4c20_90df_648c11966703 + mw3c8192b3_56e0_4c6a_a3e6_df732374c78e + mw1d4b2b2e_4042_47f8_a4bb_3299721f2230 + mwdb41822f_a238_4ba7_8b79_a9bf41b521ec + mwe3ea3c89_328c_4b6e_b7a1_0bddff9ce9f2 + mw8da08d36_4420_4d64_b336_a6916df622e0 + mw68bf421c_bea5_474b_adcc_60a9a55e1a98 + mw8bcd4844_12f2_44f8_8081_2eff62522a77 + mw7a422ae4_a532_4deb_a9a5_6b67f23c2a50 + 4 * mw504d23f0_0d5d_43e1_9d05_1898ae6b302a + 4 * mw2e6d2a87_5c55_4781_8fdb_5b7492da4c35 + 4 * mw0d40ead7_7809_45b0_a89a_5de4a6d1e08b + 4 * mwbb4f57b2_2613_4ecd_a5ee_902a7fd5a1d5 + 4 * mw457c13a0_37c5_4c23_bf1e_164cb8366d04 + 4 * mw75cd79c3_a5d3_408e_86f5_c5c6b55d2511 + 4 * mw3e23e5b3_15bb_4865_94b9_299046c51a65 + 4 * mw3bb023e0_fb8b_457d_b368_01639e345c6c + 4 * mw86af4095_7999_4673_a734_e1b13d33fbea + 4 * mwea42803e_8cad_47dd_93e8_f21d75bb0907 + 4 * mw74998558_8714_4f1d_81ad_9c59ff1fa095 + 4 * mw9e771669_4aec_47f9_ab6e_febad25ff1bb + 4 * mwada3f452_02a7_4e75_b4d1_35f9149aa91c + 4 * mwa2f44ef5_5c8f_48c8_b3ad_a1669c4d30fe + 4 * mwa833298c_146a_4a3d_8359_d1673ac3bb3b + 4 * mwb0ac3a1e_9abb_435f_b666_995e4c145eb2 + 4 * mwbb543fdf_7320_4956_bd1a_e0e4c44a99e6 + 4 * mwca314b47_f803_4e4b_a9cf_ce8884cec414 + 4 * mwe498a987_9c23_4e23_bbe8_71197c0dcb69 + 4 * mwceea3ff1_7db6_415b_9b1c_4ed21429c9be
- mwe7600061_3be0_429a_aaa0_dc2082e28617 = mwfe814875_6751_40c8_af2b_d6769d831dfc + mwcd84bc51_91c1_45ae_a937_d0621076ff55
- mwc6945a62_b552_43ee_b5ee_80a5ac1442f4 = mwad719b28_6c64_4ed9_a697_6f19d34a95c1 * mwb8c56926_f919_490a_8014_d47e62ea986a / 1000
- mw88a24b6e_9df1_422a_b115_add378c2b8d1 = mwbf29fa06_5b50_45b3_9558_680b846d4c6a * mw2b2192f1_21dd_46fa_9051_513b9cbdaf76 / 1000
- mwc8eb8779_7781_48fb_98da_cdec57a35437 = mw6a9728a9_efc8_4fa7_a05a_42207d052670 * mw66c8883e_d3d7_49c8_9618_45c848179cce / 1000
- mw3eb83c8a_60aa_400e_8f33_d0ea2f0144c2 = mw9f3aced5_9cd0_4029_9449_510042f076d4 * mw66c8883e_d3d7_49c8_9618_45c848179cce / 1000
- mw79626e8c_0286_4b93_9e15_a4bc09d613a0 = mw6d8266d0_a349_4673_8370_ebd8f60e57ee * mwd0a981f0_d590_462c_ad98_ea2bef2dfd97 / 1000
- mw556128e8_f654_47a7_9e22_1517b52d05e2 = mw92a89156_800b_4a8d_8fba_8519690e2dc3 * mwd0a981f0_d590_462c_ad98_ea2bef2dfd97 / 1000
- mwecc36361_795c_47da_90a6_90b360e7c6a9 = mw7a422ae4_a532_4deb_a9a5_6b67f23c2a50 * mwa919175c_bb08_4eb0_8e49_7d292ccc8deb / 1000
- mw455fd045_e1d3_4009_a8d9_95cc7918e10e = mw48662dbf_b251_423d_a177_6e4be8bd55b7 * mwa919175c_bb08_4eb0_8e49_7d292ccc8deb / 1000
- mwb0d49f28_79db_4493_99ac_047549ebce2f = mw5210442a_881c_4fda_870b_2601c91b5614 * mw8fedd4fc_2b6f_4a60_b8a7_5998d7fd8897 / 1000
- mw455f98ba_69ec_4d5d_9387_b7bf6be011ad = mw9a3c7834_9cee_437e_94c4_aebceeff7669 * mw1890241d_ddcf_4b1f_9b26_b6821a9e0a85 / 1000
- mw6657b70a_e6e1_4c95_bfef_277d927bf369 = mwb1137e56_3ec1_4117_99af_4ed7d0677174 * mwcce499de_a523_4f3a_83e9_d7d2ee86d72e / 1000
- mw504415e8_226b_46a8_91b8_1b0e5dbbfeaf = mwe1946e1d_b8e1_498a_a692_fe04a324731b * mwc6799e9b_8ec2_467e_83f5_39b34ff572dd / 1000
- mw07397d53_00f2_4347_8e7b_4e74d8b37b81 = mwddb49778_4c57_4d0c_a3ff_92a212c4fd3d * mw55ed2d3e_1296_4b47_a94e_f3afd22dd5e1 / 1000
- mw1011d611_6b98_4a39_8e3b_66745d772797 = mwe8301fc6_ff14_4c1d_a2a6_31ac3bbb656b * mw0f55cd28_a091_4cb2_be18_1d9c0280df3e / 1000
- mw322c8ad3_7fae_4668_af44_90873b101079 = mwbabd4b7e_7e4b_4026_b213_3d929c9f67fb * mw9e44fda7_647d_46e3_9927_9b492cfec827 / 1000
- mw5b26843e_38a5_49d1_b2c3_f1124e1e8082 = mwc3729905_5e61_4cca_b5f2_565b19ababb4 * mwfd3583e8_8b20_4cc4_a6d2_1c9324d927bf / 1000
- mw512a1bf7_e135_4483_bb51_865d1e096738 = mw96d04a82_c2a5_49e8_b6dd_cc342aaddf92 * mw1c45c0fa_76f8_49f0_9d7b_7dc20efd5e8d / 1000
- mwb3850e15_b159_43c6_b013_12089b99066e = mwc2cb0f06_03d4_46b9_85ea_a3c03ffd7b23 * mwc5d5ebff_797f_4ce1_a09f_681b22e84010 / 1000
- mw7d017bcd_ced0_4440_b935_0f79c5c937cc = mw9e59d710_7556_4206_86b5_0a7607471950 * mw7a0092da_28db_4c5c_b323_7bf1de86e142 / 1000
- mw08705f9d_6640_4c1c_b153_2c20e3bd4863 = mw77e4f0c3_45f6_47b3_8b14_283a2f78d947 * mw8616a855_b783_4515_b539_e161d2738d43 / 1000
- mwa04d4ef5_0c80_4f21_8238_fe69770c1b05 = mwb77f7a98_d479_471b_a7cf_1639ed00e82c * mw7d71fa7a_d16b_42e6_ac49_1bda08f3a963 / 1000
- mwe3f74ac6_ee85_44ba_8b07_a35a305ec2c1 = mw16ffea05_64b9_43aa_b523_bfec6176e2d6 * mw4a7c4a6e_a191_4ccc_ac23_68ef6f78a172 / 1000
- mw43392936_e299_4891_89da_819acae8a437 = mw6fd7f469_92b9_455e_8a19_caf1e226e786 * mw91544f7a_bd3d_4d42_ae50_be08654a6eed / 1000
- mwc5aec9f3_096d_4f80_be45_445ff14d90f5 = mw1e5a5d89_564c_4116_b868_3a7bcddcdb3c * mwd34ec716_acdc_4efd_ab18_4aea27a5eda8 / 1000
- mw054b31b9_ced2_4e80_87b3_64bcbc4f855f = mw504d23f0_0d5d_43e1_9d05_1898ae6b302a + mw2e6d2a87_5c55_4781_8fdb_5b7492da4c35 + mw0d40ead7_7809_45b0_a89a_5de4a6d1e08b + mwbb4f57b2_2613_4ecd_a5ee_902a7fd5a1d5 + mw457c13a0_37c5_4c23_bf1e_164cb8366d04 + mw75cd79c3_a5d3_408e_86f5_c5c6b55d2511 + mw3e23e5b3_15bb_4865_94b9_299046c51a65 + mw3bb023e0_fb8b_457d_b368_01639e345c6c + mw86af4095_7999_4673_a734_e1b13d33fbea + mwea42803e_8cad_47dd_93e8_f21d75bb0907 + mw74998558_8714_4f1d_81ad_9c59ff1fa095 + mw9e771669_4aec_47f9_ab6e_febad25ff1bb + mwada3f452_02a7_4e75_b4d1_35f9149aa91c + mwa2f44ef5_5c8f_48c8_b3ad_a1669c4d30fe + mwa833298c_146a_4a3d_8359_d1673ac3bb3b + mwb0ac3a1e_9abb_435f_b666_995e4c145eb2 + mwbb543fdf_7320_4956_bd1a_e0e4c44a99e6 + mwca314b47_f803_4e4b_a9cf_ce8884cec414 + mwe498a987_9c23_4e23_bbe8_71197c0dcb69
- mw90d72569_6633_4c24_9bb3_99782c8bd17b = mw2e6d2a87_5c55_4781_8fdb_5b7492da4c35 * 1 + mw0d40ead7_7809_45b0_a89a_5de4a6d1e08b * 2 + mwbb4f57b2_2613_4ecd_a5ee_902a7fd5a1d5 * 3 + mw457c13a0_37c5_4c23_bf1e_164cb8366d04 * 4 + mw75cd79c3_a5d3_408e_86f5_c5c6b55d2511 * 5 + mw3e23e5b3_15bb_4865_94b9_299046c51a65 * 6 + mw3bb023e0_fb8b_457d_b368_01639e345c6c * 7 + mw86af4095_7999_4673_a734_e1b13d33fbea * 8 + mwea42803e_8cad_47dd_93e8_f21d75bb0907 * 9 + mw74998558_8714_4f1d_81ad_9c59ff1fa095 * 10 + mw9e771669_4aec_47f9_ab6e_febad25ff1bb * 11 + mwada3f452_02a7_4e75_b4d1_35f9149aa91c * 12 + mwa2f44ef5_5c8f_48c8_b3ad_a1669c4d30fe * 13 + mwa833298c_146a_4a3d_8359_d1673ac3bb3b * 14 + mwb0ac3a1e_9abb_435f_b666_995e4c145eb2 * 15 + mwbb543fdf_7320_4956_bd1a_e0e4c44a99e6 * 16 + mwca314b47_f803_4e4b_a9cf_ce8884cec414 * 17 + mwe498a987_9c23_4e23_bbe8_71197c0dcb69 * 18
- mwcac83de4_44ed_4200_8e94_47a9d36cc157 = (mw63881a8a_a55b_417c_9d11_8f2a1dbcb53e + mw2e69a3f1_7463_4a42_b23f_72be6568757b) / 2
- mw69ef1201_c624_479d_9761_6839f82ca5fd = mw61febde2_4836_4115_93a4_60744307fd49 / mw5756ee4d_e142_40f0_9caf_81964a81d2ca
- mw321746d5_7d5c_4356_a4b1_15fe57557e26 = mw69ef1201_c624_479d_9761_6839f82ca5fd * 1e-06 * mwca388c80_4d0e_431f_bc92_ddaa0f4c13fe * mwf037980b_859d_40a6_9c90_a72030651b67 / 10
- mwb12eecaa_a5f3_4796_a6b0_621255476677 = mw69ef1201_c624_479d_9761_6839f82ca5fd / 1000000 * mw303894a0_9579_4d78_8d2a_8f3c701f29de
- mwc1ef2863_4798_40f7_a850_d09136579bbd = mwb12eecaa_a5f3_4796_a6b0_621255476677 * mw39130995_6967_46e3_a501_bcde5c56f969 * 100

Parameters
mw07178c5a_5ecc_4564_a602_8b6164719f97 (k_p_C3(H20)) = 8.3e-07 1/second; mwcd679bc4_b16c_48fd_87bc_e9f1168af4af (k_p_C3(H20)B) = 213000 1/molarity/second; mw93b0ace8_f297_4752_af2a_7ebf404e44a4 (k_m_C3(H20)B) = 0.155 1/second; mwc397bc1a_24c3_4357_88a5_60e3bd424867 (k_p_C3bH) = 1.1e+06 1/molarity/second; mwd2ddb942_886d_4c24_812c_71f71a4dbe42 (k_m_C3bH) = 0.059 1/second; mw1cfb06f9_e2c0_442f_90ff_65134ea85f13 (k_p_C3bH_surf) = 1.1e+06 1/molarity/second; mwd28d653c_4fa4_46e6_b1a5_d9b619e39d27 (k_p_C3bCR1) = 4.4e+06 1/molarity/second; mwd947baaf_aadb_4cdd_8ba3_7a13b9b61203 (k_m_C3bCR1) = 0.057 1/second; mw5db22208_438d_4117_8c00_8ae748e42953 (k_m_C3(H2O)Bb) = 0.009 1/second; mw0efe8b12_6112_4f57_8034_6296cf755438 (k_m_C3bBbH decay) = 0.077 1/second; mwefc9f717_5d0c_4ec1_9393_a7d2b5695dce (k_p_fC3b) = 12000 1/second; mw5d75781e_0127_47c6_b974_8098f4a77534 (k_p_C3bB) = 222590 1/molarity/second
mw30a2c1db_3dd9_4e69_91d1_f27b4d53045d (k_m_C3bB) = 0.155 1/second; mw753b20d3_a67e_4b2e_94d2_bcb744793b79 (k_m_C3bBb) = 0.0077 1/second; mw5e3d8ef1_cd30_43c6_92f9_37487d12581c (k_m_C3bBbCR1 decay) = 0.077 1/second; mwd0e06000_2cfd_49ad_9932_f7834eed3b65 (k_p_C3bBbC3b) = 3.5e+06 1/molarity/second; mw0487aea5_b614_4875_90e1_a1b95d2a87c9 (k_m_C3bBbC3b) = 0.0038 1/second; mw41f4e294_75e3_4bfc_98cf_3d5fa01a6549 (k_m_C3bBbDAF decay) = 0.0022756 1/second; mw751175c9_d978_4889_a07e_108b4dc67e50 (k_p_C3b_surface) = 2.16022e+09 1/molarity/second; mw32123169_30d4_42a5_bf90_24b55b9f52d6 (k_p_hC3b) = 26745.5 1/molarity/second; mw4d7c3d25_cf82_41f0_8aa4_b86814b83857 (k_p_C5b7 surface) = 4.2e+08 1/molarity/second; mw5478af0e_dfd1_4d49_848b_2d7ee0d206de (k_p_C3bBbDAF) = 2.5295e+10 1/molarity/second; mw3f6263a9_88d9_4400_aecb_c0fb84339f8b (k_p_iC3bCR1) = 2000 1/molarity/second; mw87b30178_2e42_4eb2_bd20_a76d7755e81a (k_m_iC3bCR1) = 0.01 1/second
mw1c4e4f58_18e0_4da1_9b99_28aa1f2d46d6 (k_m_C5b) = 0.038 1/second; mw3b194561_3bde_4f67_989c_91039efa72bb (k_p_C5b7) = 730000 1/molarity/second; mw67e47643_2bde_408e_9080_9f8c73505dc2 (k_m_C5b7) = 8e-07 1/second; mw5ec696d5_a3af_491d_bad3_8541ade7e7fd (k_p_C5b8) = 1.1e+06 1/molarity/second; mwde0f24ed_942e_4c3d_95ff_91e3989bdcbc (k_m_C5b8) = 9.8e-07 1/second; mwd7857b79_41b8_459f_84bc_ed2d1e06a781 (k_p_C5b9) = 2.8e+06 1/molarity/second; mw932b2c95_1115_419a_b4ac_6470d3ef9ea7 (k_m_C5b9) = 1e-06 1/second; mw60ecee4f_f51e_485b_9d62_e70bb3330d20 (k_p_CD59C5b9) = 6.028e+11 1/molarity/second; mwbaa06f9c_0ff7_47b2_8dee_48373e59a0f5 (k_m_CD59C5b9) = 0.0002 1/second; mw4dfae617_cd0c_4737_b58c_3b4e2a242a0f (k_p_C3bBbC3bC5bC6) = 77436 1/molarity/second; mw8220d560_f82d_40d1_ac74_91a0510adc8d (k_m_C3bBbC3bC5bC6) = 9e-08 1/second; mw4a33023d_60d3_4915_a356_89771074f7b0 (k_p_C5b7 micelle) = 69.3 1/second
mw43bbb1f1_0db0_499b_96b5_1c845a7a3a58 (k_p_CnC5b7) = 410000 1/molarity/second; mw2ad38348_88e8_4040_8c8c_849a3bd10f06 (k_m_CnC5b7) = 0.004 1/second; mwa0b4b5f8_b3f5_4184_ac93_fd2e6c9f19b1 (k_p_VnC5b7) = 240000 1/molarity/second; mwbc6b4537_12f4_44d7_84d7_8f2a5e862456 (k_m_VnC5b7) = 0.002 1/second; mw1afc57ad_b4f0_4bdc_8f9b_0cee9b31f2d8 (k_p_VnC5b8) = 1.1e+06 1/molarity/second; mwa246b09d_5857_4d69_b780_6b0fe0774ac6 (k_m_VnC5b8) = 9.8e-07 1/second; mw4b334ab2_2297_4b38_993a_9166277c01a6 (k_p_VnC5b9) = 2.8e+06 1/molarity/second; mw4a96e3b3_a97b_48ae_b499_de77173fb503 (k_m_VnC5b9) = 1e-06 1/second; mw9291197d_6161_4e8f_9bd7_b46f627c09e3 (k_p_CnC5b8) = 1.1e+06 1/molarity/second; mwfa5cc378_b8c7_4fff_935d_6f0f09506e10 (k_m_CnC5b8) = 730000 1/second; mwbe989754_6533_41eb_bcf1_b84776f851bc (k_p_CnC5b9) = 2.8e+06 1/molarity/second; mw4672417f_a8c6_46fe_be2f_9b56939122df (k_m_CnC5b9) = 1e-06 1/second
mw707f53d2_fee1_4c2c_9bfc_29131c46d6e4 (k_D_cat_C3(H2O)B) = 2.1 1/second; mw0f07b0c8_4221_49e9_9eb0_34ec11c34431 (K_D_m_C3(H2O)B) = 1e-07 molarity; mw0c0c2e6c_ec6f_4c7b_8ecc_1fc553058ed7 (k_D_cat_C3bB) = 2.1 1/second; mw4c5d3fea_b705_4acf_ab8b_117cdcdd9b62 (K_D_m_C3bB) = 1e-07 molarity; mw96988f8f_f14c_4776_b2bf_49eb2c0adbb6 (k_C3_cat_C3(H2O)Bb) = 1.8 1/second; mwe01364ff_3096_4c38_a5bd_72b5eb8cbd58 (K_C3_m_C3(H2O)Bb) = 4.191e-06 molarity; mw9ee724fa_6f4f_4d59_94a6_8eb66db916e1 (k_C3_cat_C3bBb) = 1.8 1/second; mw7603bbc9_8bc9_48c1_ab04_f0bf9eac3fc4 (K_C3_m_C3bBb) = 5.9e-06 molarity; mw3f896edd_955e_4852_afbb_773a9ad537c9 (k_FI_cat_C3bH) = 1.3 1/second; mw32477439_c073_405e_a0aa_eca30d96e471 (K_FI_m_C3bH) = 2.5e-07 molarity; mw368f2078_53bb_40ed_8a51_f1585af22c43 (k_C5_cat_C3bBbC3b) = 0.003 1/second; mw53d0e944_970d_4684_bc39_640e436b58e9 (K_C5_m_C3bBbC3b) = 1.6e-08 molarity
mwcd8462f8_76da_4053_a1b5_2d79292d7a7f (k_p_C3bP) = 1.237e+08 1/molarity/second; mw2760a722_4da9_4006_9f3d_49f86d1bc4a4 (k_m_C3bP) = 0.0005 1/second; mwab423e19_a4e9_4307_bd68_62c5432e2795 (k_p_C3bBP) = 213000 1/molarity/second; mw3c830472_1a3b_4a34_ba1b_c0c4cf1e4a52 (k_m_C3bBbP) = 0.00077 1/second; mwdf711c37_cd5b_4760_a20a_c6d2a2925990 (k_p_iC3bP) = 3e+06 1/molarity/second; mw88106957_7e70_44b1_a92a_9438ea505216 (k_m_iC3bP) = 0.00038 1/second; mwb33ea275_845f_4722_8601_6fb3191d0361 (k_C3_cat_C3bBbP) = 3.1 1/second; mwc67074c4_f4d1_46d7_8b52_f97570930be4 (K_C3_m_C3bBbP) = 1.8e-06 molarity; mw98065bfd_5ae9_478e_97f9_53a8135bca1f (k_m_C3bBbDAF) = 0.0012 1/second; mw0fb627cf_cad1_44d2_a640_16694e717805 (k_m_C3bBbC3bP) = 0.00057 1/second; mw60e62ee9_4eb7_4c48_89e7_462924bb5a78 (k_pr_erythrocytes) = 0 molarity/second; mw9a46072f_bd06_49a0_9168_098c326ad662 (k_el_erythrocytes) = 0 1/second
mw5f7d4e4a_658b_4f53_8121_a90d7fd479bc (k_pr_surface) = 0 molarity/second; mwf6eb3435_776a_4e9f_90ba_c9c0ef02858d (k_hemolysis_max) = 0 1/second; mw1b21dd0b_b049_499b_8a32_fc9c048af47b (k_hemolysis_on) = 0; mw2c870008_05b4_49b4_9863_1cc6b542a9dc (k_hemolysis_typical_T) = 0 second; mw4ca3f17c_ff33_438f_857f_fff5b7fbd95e (k_hemolysis) = 0 1/second; mw5a7435f3_c5dc_4710_9083_ed1604500473 (k_el_C3) = 0 1/second; mw9da50004_f1b0_4c8d_b881_a7ce34c4a3e7 (k_el_C5) = 0 1/second; mw66d023ca_a09b_4f02_b409_c90b4fc18a5f (k_el_C6) = 0 1/second; mwb9bb759d_5075_4343_a9d6_37b5694f7675 (k_el_C7) = 0 1/second; mw01a63519_8bdb_4af7_ae1a_0d2fa9ddc84f (k_el_C8) = 0 1/second; mw44531e56_3fef_4346_92a9_ca7b1e6fcf84 (k_el_C9) = 0 1/second; mwbb756740_4984_4c18_9554_97a36c1c53f6 (k_el_D) = 0 1/second
mw6cf20188_000a_4422_9d45_7a6e2c48284b (k_el_B) = 0 1/second; mw785dcf51_e93a_4222_851c_41ec44a44066 (k_el_I) = 0 1/second; mwfed7e3c1_99a1_4c77_bbb3_ba235caa2d00 (k_el_H) = 0 1/second; mw87fed0d9_c9da_48f2_9608_bffe83ab2c4e (k_el_Vn) = 0 1/second; mw63236921_79f4_49e5_85dd_1370c2662e4b (k_el_Cn) = 0 1/second; mwf86c3223_7efa_4970_9c04_9fde66de2503 (k_el_P) = 0 1/second; mw7e23d4ec_92fa_46ba_8eb8_290b29fb8a77 (k_el_CR1) = 0 1/second; mwc8dab3e1_1883_4062_b242_ae773ec88a1d (k_el_CD59) = 0 1/second; mw4a80c252_89c5_45b0_8232_3fc1dae7329a (k_el_DAF) = 0 1/second; mw87d53253_ca76_41dc_9b18_e22d40142b57 (k_el_SurfaceProtein) = 0 1/second; mwaed48be1_8176_40b7_a300_57b95dff0da6 (k_el_Ba) = 0 1/second; mwdd96b8e6_a4e6_4aa8_b3aa_71698896844f (k_el_Bb) = 0 1/second
mw1e8bd6ca_d70c_495c_902c_d924001dc288 (k_el_C3a) = 0 1/second; mw0eca22f3_9f69_4c28_8450_109dea301a7e (k_el_C5a) = 0 1/second; mwd8d71cc2_050d_4b8a_b30b_d1d8bc5dda42 (k_el_C5b_species) = 0 1/second; mwf3fb9035_f67a_4a45_a797_5c11abaa0feb (k_el_iC3b) = 0 1/second; mw027ecb11_705b_4ac1_95a3_2055e84871f7 (k_el_C3dg) = 0 1/second; mw2904b9f4_09fe_48f9_a742_05908528bc90 (k_el_Drug) = 0 1/second; mw81b745b9_cdfb_413c_b6f7_55c8ecad7205 (k_pr_C3) = 0 molarity/second; mwdfc57cc9_ebb2_4958_9b81_244f2e4e6d55 (k_pr_C5) = 0 molarity/second; mw08d2d946_5e95_46f8_9089_15709fe41ff3 (k_pr_C6) = 0 molarity/second; mwd21a613b_e2e8_422b_810b_52f8f2fb8bd2 (k_pr_C7) = 0 molarity/second; mw4106c9af_b7bc_43af_8bfa_b01deaf4cea4 (k_pr_C8) = 0 molarity/second; mw9d3fcc72_1681_4bc6_9836_7e5d3ee6c726 (k_pr_C9) = 0 molarity/second
mw0c7ec6de_0778_4fc4_bc4b_1a52c9aa159e (k_pr_D) = 0 molarity/second; mw56379ed2_6a1b_441f_b468_a52940c1c5a6 (k_pr_B) = 0 molarity/second; mw7e81fea8_cb80_4409_a5b4_5f75ab5c118c (k_pr_P) = 0 molarity/second; mwac8afe7a_4145_4cc2_8e78_a500aef65131 (k_pr_I) = 0 molarity/second; mwe870f6be_a09c_4fc3_b70a_ff7cb7aa5c26 (k_pr_H) = 0 molarity/second; mw5bf96824_54eb_450e_9247_68c4b4feb827 (k_pr_Vn) = 0 molarity/second; mwf88ce6f3_bd03_4f11_9b04_e84cd3730a0e (k_pr_Cn) = 0 molarity/second; mwca13017f_8598_4487_b1ca_0d3725302b9c (k_pr_CR1) = 0 molarity/second; mw06f210b9_d0a5_4ac5_bde1_1ee290aba337 (k_pr_DAF) = 0 molarity/second; mw1e6057f1_e777_44c9_8288_c6294f644cb0 (k_pr_CD59) = 0 molarity/second; mw88c191da_6d7e_4580_95a1_bcbafc80387e (cells_uM) micromolarity; mw5756ee4d_e142_40f0_9caf_81964a81d2ca (Surface_per_cell) = 1.45267e+06
mw1730d235_578b_40cc_8d8b_c0678ec5cba7 (DAF_per_Surface) = 0.0022386; mwcf282f36_6f67_4282_b21a_6b65d3203d1a (CR1_per_Surface) = 0.000688163; mw015c9af2_4f13_4c0b_b213_653f1129fdfc (CD59_per_Surface) = 0.0174114; mwb8c56926_f919_490a_8014_d47e62ea986a (C3_MW) = 185000; mw2b2192f1_21dd_46fa_9051_513b9cbdaf76 (C3a_MW) = 9000; mw66c8883e_d3d7_49c8_9618_45c848179cce (C3b_MW) = 176000; mwd0a981f0_d590_462c_ad98_ea2bef2dfd97 (iC3b_MW) = 187000; mwa919175c_bb08_4eb0_8e49_7d292ccc8deb (C3dg_MW) = 38000; mw8fedd4fc_2b6f_4a60_b8a7_5998d7fd8897 (C5_MW) = 191000; mw1890241d_ddcf_4b1f_9b26_b6821a9e0a85 (C5a_MW) = 11200; mw07b14815_03ca_4314_9500_f90df26851b1 (C5b_MW) = 180000; mwcce499de_a523_4f3a_83e9_d7d2ee86d72e (C6_MW) = 120000
mwc6799e9b_8ec2_467e_83f5_39b34ff572dd (C7_MW) = 110000; mw55ed2d3e_1296_4b47_a94e_f3afd22dd5e1 (C8_MW) = 151000; mw0f55cd28_a091_4cb2_be18_1d9c0280df3e (C9_MW) = 71000; mw45ef566d_749d_44fa_af66_8195a78dfb3f (Ba_MW) = 30000; mw9e44fda7_647d_46e3_9927_9b492cfec827 (Bb_MW) = 63000; mwfd3583e8_8b20_4cc4_a6d2_1c9324d927bf (B_MW) = 93000; mw1c45c0fa_76f8_49f0_9d7b_7dc20efd5e8d (D_MW) = 24000; mwc5d5ebff_797f_4ce1_a09f_681b22e84010 (I_MW) = 88000; mw4771fb53_a658_4fa7_a603_79d69663931c (P_MW) = 53000; mw7a0092da_28db_4c5c_b323_7bf1de86e142 (H_MW) = 155000; mw8616a855_b783_4515_b539_e161d2738d43 (CR1_MW) = 190000; mw7d71fa7a_d16b_42e6_ac49_1bda08f3a963 (DAF_MW) = 70000
mw4a7c4a6e_a191_4ccc_ac23_68ef6f78a172 (Vn_MW) = 83000; mw91544f7a_bd3d_4d42_ae50_be08654a6eed (Cn_MW) = 80000; mwd34ec716_acdc_4efd_ab18_4aea27a5eda8 (CD59_MW) = 18000; mw2e69a3f1_7463_4a42_b23f_72be6568757b (Percent_Lysis_Takeda) = 0; mw63881a8a_a55b_417c_9d11_8f2a1dbcb53e (Percent_Lysis_Kolb) = 0; mwf037980b_859d_40a6_9c90_a72030651b67 (Hemoglobin_MW) = 64500; mwca388c80_4d0e_431f_bc92_ddaa0f4c13fe (Hemoglobin_Per_RBC) = 2.7e+08; mw303894a0_9579_4d78_8d2a_8f3c701f29de (Avogadro) = 6.02214e+23; mw39130995_6967_46e3_a501_bcde5c56f969 (Volume_RBC) = 9e-14; mwaa9c1e21_7594_4a5d_a48e_cd94d464003e (kon_C5drug) = 0 1/molarity/second; mwe5ebc686_865a_48f4_a9b1_1a14aa329508 (koff_C5drug) = 0 1/second; mw6266780f_c91b_4627_bbfe_1e854ff7a8c1 (kon_Ecu) = 0 1/molarity/second
mwa5e77f8a_44c7_4817_b6de_da1df48f126c (koff_Ecu) = 0 1/second

This is Caruso2020 - Alternative Complement Pathway model (BioModels MODEL2206230002).



SBML export of the Alternative Complement Pathway model published by Caruso et al. 2020 (part 3 of 3)